# The Viral Pore-forming Membrane Fusion Protein-1 (VMFP1) Family (TC 1.G.1)

Transporter Classification Database family. Class 1: Channels/Pores; subclass 1.G: Viral Fusion Pores. Superfamily: Membrane Fusion Pore (MFP) Superfamily.

Influenza virus hemagglutinin (HA) is a type I (Class I) viral membrane fusion protein (VMFP), best characterized of its class. Like all Class I VMFPs, it requires proteolytic processing to generate the fusion competent form and is found on the virion projecting from the viral membrane as spikes. It is mostly α-helical and forms trimers. The fusion peptide is buried in the subunit interface in the native protein and is near the N-terminus. The membrane-embedded form is also a trimer, both before and after fusion (White et al. 2008). The final conformation of the complete ectodomain of the HA2 subunit of influenza hemagglutinin can by itself drive low pH-dependent fusion and pore formation (Kim et al., 2011). The G13A mutation promotes leaky membranes (Lai and Tamm 2010). HA contains a fusion peptide, a receptor binding site, a metastable structural motif, and the transmembrane domain. The first step of influenza virus entry is recognition of the host cell receptor molecule, terminal α-sialic acid, by HA. This multivalent attachment by multiple copies of trimetric HA triggers endocytosis of influenza virus that is contained in the endosome. The endosome-trapped virus traffics via a unidirectional pathway to a location near the nucleus. At this location, the interior pH of the endosome becomes acidic that induces a dramatic conformational change in HA to insert the fusion peptide into the host membrane, induce juxtaposition of the two membranes, and form a fusion pore that allows the release of the genome segments of influenza virus (Luo, 2012).